Overview of the background and the computational methods
Combinatorial control of diverse metabolic and physiological functions by transcriptional regulators of the yeast sulfur assimilation pathway. Allegra A. Petti, et al. Mol Biol Cell. 2012 Aug 1;23(15):3008-3024. PMC3408426, F1

Overview of the background and the computational methods. (A) The transcriptional circuit governing sulfur assimilation and methionine biosynthesis. (B) Overview of the preliminary bioinformatic analysis using met6Δ expression data to identify TFBMs for Met31p/Met32p and Cbf1p and to distinguish the functional roles of these TFs using a Web-based tool called Gene Ontology Term Finder (GOTF). (C) Overview of the use of TF-dependency analysis to compare TF-deletion mutants in order to identify and characterize genes that depend specifically on Met31p/Met32p, Cbf1p, or both. (D) Overview of the use of multiple regression and Student's t-test to identify differences between MET31 and MET32.
